Relations of Homo sapiens GARIN2 in Comparative Toxicogenomics Database, through Pathway Commons

GARIN2 is affected by 2,3,7,8-tetrachlorodibenzodioxine [PMID 26159488]; aflatoxin B1 [PMID 27153756]; benzo[a]pyrene [PMID 27901495]; bisphenol F [PMID 31601247]; endosulfan [PMID 26159488]; formaldehyde [PMID 27905399]; malathion [PMID 37047231]; silicon dioxide [PMID 25895662]; valproic acid [PMID 29154799].